Caption: Technological platforms linking redox signaling to epigenetic regulation under abiotic stress. Abiotic stresses such as drought, salinity, and extreme temperatures trigger the production of ROS and RNS, which in turn modulate key epigenetic mechanisms. This figure illustrates how epigenomic platforms, including whole-genome bisulfite sequencing (WGBS), chromatin immunoprecipitation sequencing (ChIP-seq), and small RNA sequencing (sRNA-seq), enable high-resolution mapping of stress-induced modifications in DNA methylation, histone marks, and small RNA pathways. These technologies provide a foundational framework to decode the redox-sensitive epigenetic landscape that shapes plant stress responses and chromatin dynamics
Paper: Redox-Epigenetic Crosstalk in Plant Stress Responses: The Roles of Reactive Oxygen and Nitrogen Species in Modulating Chromatin Dynamics. Cengiz Kaya, et al. Int J Mol Sci. 2025 Aug;26(15). PMC12345703, F6
Pathway figure: Technological platforms linking redox signaling to epigenetic regulation under abiotic stress
